SH3GL2 (SH3-domain GRB2-like 2)
Signalling relations curated in SPIKE. Organism: Homo sapiens.

- Upstream: ITCH regulates (effect not stated) SH3GL2 by ubiquitination [Angers 2004, PMID 14684745]
- Interacts with: EGFR (IP) [PMID 11894095]; SH3GL3 (Y2H) [PMID 16115810, 17145710]; SH3GL2 (Y2H) [PMID 16115810]; SH3GL2 (Y2H) [PMID 16115810]; SH3KBP1 [PMID 11894095, 11894096]; BIN1 (IP) [PMID 16713569]; TCEA2 (IP) [PMID 16169070, 16713569]; DNM2 [PMID 15834155]; HLA-DQA1 (IP) [PMID 16169070, 16713569]; ADAM9 (IP) [PMID 10531379, 16713569]; SYNJ1 (IP) [PMID 11292345, 16713569]; IL6 (IP) [PMID 16169070, 16713569]; EGFL6 (IP) [PMID 16169070, 16713569]; EMD (IP) [PMID 16169070, 16713569]; ACTG1 (IP) [PMID 16169070, 16713569]; MAP4K3 (IP) [PMID 16713569]; CBL (IP) [PMID 11894095, 16713569]; PDCD6IP (IP) [PMID 16713569]; ERH (IP) [PMID 16169070, 16713569]; ADAM15 (IP) [PMID 10531379, 16713569]; ACTB (Y2H) [PMID 17145710]; ITCH [PMID 14684745]; DAB2IP (Y2H) [PMID 17350572]; SH3GL1 (Y2H) [PMID 16115810, 17145710]; DNM1 (IP) [PMID 15834155, 16713569]
- Interacts with: ATXN2 (IP) [PMID 16115810, 16713569]